MNXR187378: reaction in the MetaNetX namespace

Reaction: an L-polyhomomethionine (MNXM164536) + Reduced flavin (MNXM728242) + O2 (MNXM735438) = an L-N-hydroxypolyhomomethionine (MNXM164539) + Flavin (MNXM729101) + H2O (WATER)
Not balanced or not checked.

The same reaction in each source database:
- ModelSEED rxn47304: O2 + Reduced flavin + N-homo-methionine = H2O + 2 H+ + Flavin + N-hydroxy-n-homo-methionine
